FKH2 (SGD:S000005012)
GO-CAM causal activity model. Organism: Saccharomyces cerevisiae S288C.

Annotated activities:
- FKH2 has DNA replication origin binding [direct assay: PMID 22265405]
- FKH2 has RNA polymerase II-specific DNA-binding transcription factor binding [direct assay: PMID 15509804]
- FKH2 has chromatin binding [direct assay: PMID 24504085]
- FKH2 acts in positive regulation of DNA-templated DNA replication initiation [mutant phenotype: PMID 22265405]
- FKH2 acts in negative regulation of pseudohyphal growth [mutant phenotype: PMID 10894548]
- FKH2 acts in negative regulation of transcription by RNA polymerase II (part of G1/S transition of mitotic cell cycle) [genetic interaction: PMID 17898805]
- FKH2 acts in negative regulation of silent mating-type cassette heterochromatin formation [genetic interaction: PMID 10747051]
- FKH2 acts in positive regulation of DNA replication initiation [mutant phenotype: PMID 26728715]
- FKH2 acts in negative regulation of transcription by RNA polymerase II (part of G2/M transition of mitotic cell cycle) [genetic interaction: PMID 10894549]
- FKH2 acts in positive regulation of transcription by RNA polymerase II (part of G2/M transition of mitotic cell cycle) [genetic interaction: PMID 10959837]
- FKH2 acts in positive regulation of transcription elongation by RNA polymerase II [genetic interaction: PMID 12702877]
- FKH2 acts in chromatin remodeling [genetic interaction: PMID 17283050]
- FKH2 has sequence-specific DNA binding [direct assay: PMID 24504085]
- FKH2 has transcription coactivator activity [direct assay: PMID 10899128]
- FKH2 has transcription coregulator activity [direct assay: PMID 10959837]
Other statements:
- FKH2 (located in cytosol) [direct assay: PMID 22932476]
- FKH2 (located in nucleus) [direct assay: PMID 22932476]